Reaction: 2,5-dihydro-5-oxofuran-2-acetate lyase (decyclizing)
KEGG reaction R06989

## Equation
cis,cis-Muconate <=> (S)-5-Oxo-2,5-dihydrofuran-2-acetate

## Compounds
  cis,cis-Muconate (C02480, C6H6O4)
  (S)-5-Oxo-2,5-dihydrofuran-2-acetate (C14610, C6H6O4)

## Substrate-product pairs
  cis,cis-Muconate / (S)-5-Oxo-2,5-dihydrofuran-2-acetate (RC01038)

## Pathways
  Benzoate degradation (map00362)
  Metabolic pathways (map01100)
  Microbial metabolism in diverse environments (map01120)
  Degradation of aromatic compounds (map01220)

## Modules
  Catechol ortho-cleavage, catechol => 3-oxoadipate (M00568)

## Enzymes
  muconate cycloisomerase (EC 5.5.1.1)

## Orthologs
  muconate cycloisomerase (catB, K01856)

## Cross-references
  RHEA: 30034
